CCDC92 (coiled-coil domain containing 92)
Signalling relations curated in SPIKE. Organism: Homo sapiens.

Upstream: MYC inhibits (-) CCDC92 by transcription regulation. MYC putative target genes [Zeller 2006, PMID 17093053]
Interacts with: PLEKHA5 (Y2H) [PMID 20936779]; CHGB (Y2H) [PMID 16169070]